Pathway figure: Integrative analysis of metabolome, proteome, and transcriptome for identifying genes influencing total lignin content in Populus trichocarpa
Paper: Integrative analysis of metabolome, proteome, and transcriptome for identifying genes influencing total lignin content in Populus trichocarpa . Jia Zhao, et al. Front Plant Sci. 2023;14:1244020. PMC10525687, F1

Caption: The monolignol biosynthetic pathway in Populus trichocarpa. PtrPAL1-5: PtrPAL1, PtrPAL2, PtrPAL3, PtrPAL4, PtrPAL5; PtrC4H1.2: PtrC4H1, PtrC4H2; Ptr4CL3.5: Ptr4CL3, Ptr4CL5; PtrCAD1.2: PtrCAD1, PtrCAD2; PtrHCT1.6: PtrHCT1, PtrHCT6; PtrCAld5H1.2: PtrCAld5H1, PtrCAld5H2; PtrCCoAOMT1-3: PtrCCoAOMT1, PtrCCoAOMT2, PtrCCoAOMT3; LAC, laccase; POD, peroxidase.
